Possible Homo sapiens genes, matched automatically to the figure's text: RPE, MAL, LDHB

Caption: Metabolic landscape of the vertebrate outer retina. Representation of known metabolic interactions of cells within the outer retina. Glucose from the choroidal blood supply transverses the endothelium and enters the RPE via GLUT1. In the RPE, glucose flows through the cell un-metabolized, thus reaching the basal membrane adjacent to PhR OS. Glucose leaves the RPE via GLUT1 into the PhR layer. PhRs take up glucose via GLUT1 and use it to fuel aerobic glycolysis. Aerobic glycolysis in PhRs fuels the PPP, creating nucleic acids and offsetting ROS production from mitochondrial activity, and creates DHAP which is used to synthesize phospholipids necessary to create OS disks thus driving OS growth and PhR function. Lactate from aerobic glycolysis is transported from PhRs to the extracellular space where it is taken up by other cells such as MGC and RPE, fueling TCA cycle and OXPHOS in these cells. RPE cells take up lactate and transform into pyruvate, which enters the TCA. This LDHB activity depletes available NAD+, effectively inhibiting glycolysis, allowing glucose to reach GLUTs in the basal RPE membrane. Extending OS tips externalize PS and contact with RPE projections and subsequent phagocytosis leads to Akt activation, which also downregulates glycolysis in these cells. PhR OS phagocytosis in the RPE leads to an increase in available fatty acids from breaking down the membranous lipid disks. These fatty acids undergo β-oxidation creating ketone bodies in the form of β-hydroxybutyrate, which can be further metabolized and used in the TCA cycle, supplementing RPE mitochondrial activity. Both fatty acids and ketone bodies are transported to the PhR layer where they are taken up by these and used to supplement TCA cycle and OXPHOS. A reciprocal malate-succinate shuttle between PhRs and RPE cells exists that exchanges reducing power between these cells. In PhR, reverse SDH activity, due to hypoxia-induced decrease of COXIV, produces succinate that is exported to RPE cells, where it is oxidized in the TCA cycle and generates a surplus of malate. Malate is then exported to the PhR layer, enters the TCA cycle and fuels succinate production. Rods effectively promote cone survival and function by secreting RdCVF, which binds and makes a complex with BSG1 and GLUT1 in the cone membrane, promoting glucose supply to these cells. Abbreviations: ADP, adenosine diphosphate; Akt, protein kinase B; ATP, adenosine triphosphate; BSG1, basigin 1; COXIV, cytochrome c oxidase subunit 4; DHAP, dihydroxyacetone phosphate; Glc, glucose; GLUT, glucose transporter; Lac, lactate; LDH, lactate dehydrogenase; Mal, malate; MCT, monocarboxylate transporter; MGC, Müller glia cell; NAD, nicotinamide adenine dinucleotide; NADH, nicotinamide adenine dinucleotide, reduced; OS, outer segment; OXPHOS, oxidative phosphorylation; PDH, pyruvate dehydrogenase; PhR, photoreceptor; PPP, pentose phosphate pathway; PS, phosphatidylserine; Pyr, pyruvate; RdCVF, rod-derived cone viability factor; ROS, reactive oxygen species; RPE, retinal pigment epithelium; SDH, succinate dehydrogenase; Suc, succinate; TCA, tricarboxylic acid.
Paper: A Metabolic Landscape for Maintaining Retina Integrity and Function. Filipe O. Viegas, et al. Front Mol Neurosci. 2021;14:656000. PMC8081888, F4
Pathway figure: Metabolic Landscape for Maintaining Retina Integrity and Function
